splicing factor 45
KEGG ortholog K12840
Symbol: RBM17, SPF45

[Pathways]
Spliceosome (map03040)

[Functional classification]
KEGG Orthology (KO) > Brite Hierarchies > Protein families: genetic information processing > Spliceosome
Spliceosome > Complex A > U2 snRNP components > U2 related factors
Spliceosome > Complex B > U2 snRNP components > U2 related factors

[Genes in model organisms]
Homo sapiens (human): RBM17
Mus musculus (house mouse): Rbm17
Drosophila melanogaster (fruit fly): Spf45
Caenorhabditis elegans (nematode): rbm-17
Arabidopsis thaliana (thale cress): DRT111
Rattus norvegicus (rat): Rbm17
Danio rerio (zebrafish): rbm17
Oryza sativa japonica (Japanese rice): 4323935

[References]
Lallena MJ et al. Splicing regulation at the second catalytic step by Sex-lethal involves 3' splice site recognition by SPF45. Cell 109:285-96 (2002) doi:10.1016/S0092-8674(02)00730-4
